MNXR94737: 25-hydroxyvitamin D2 transport from cytoplasm

Reaction: 25-hydroxyvitamin D2 [side 1] = 25-hydroxyvitamin D2 [side 2]
Mass and charge balanced. Transport between compartments.

The same reaction in each source database:
- BiGG 25HVITD2t (25-hydroxyvitamin D2 transport from cytoplasm): 25-Hydroxyvitamin D2 [extracellular] = 25-Hydroxyvitamin D2 [cytosol]
- BiGG 25HVITD2tin (25-hydroxyvitamin D2 transport in cytoplasm): 25-Hydroxyvitamin D2 [cytosol] = 25-Hydroxyvitamin D2 [extracellular]
- BiGG 25HVITD2tin_m (25-hydroxyvitamin D2 transport in mitochondria): 25-Hydroxyvitamin D2 [mitochondrion] = 25-Hydroxyvitamin D2 [cytosol]
- BiGG 25HVITD2tm (25-hydroxyvitamin D2 transport from mitochondria): 25-Hydroxyvitamin D2 [cytosol] = 25-Hydroxyvitamin D2 [mitochondrion]
- BiGG EX_25hvitd2_e (25-Hydroxyvitamin D2 exchange): 25-Hydroxyvitamin D2 [model boundary] = 25-Hydroxyvitamin D2 [extracellular]
- BiGG SK_25hvitd2_c (Sink 25hvitd2): 25-Hydroxyvitamin D2 [model boundary] = 25-Hydroxyvitamin D2 [cytosol]
- VMH 25HVITD2t: 25-Hydroxyvitamin D2 [cytosol] => 25-Hydroxyvitamin D2 [extracellular]
- VMH 25HVITD2tin: 25-Hydroxyvitamin D2 [extracellular] => 25-Hydroxyvitamin D2 [cytosol]
- VMH 25HVITD2tin_m: 25-Hydroxyvitamin D2 [cytosol] => 25-Hydroxyvitamin D2 [mitochondrion]
- VMH 25HVITD2tm: 25-Hydroxyvitamin D2 [mitochondrion] => 25-Hydroxyvitamin D2 [cytosol]
